Reaction: (2S)-2-[5-amino-1-(5-phospho-beta-D-ribosyl)imidazole-4-carboxamido]succinate + 2 H(+) + ADP + phosphate = L-aspartate + ATP + 5-amino-1-(5-phospho-D-ribosyl)imidazole-4-carboxylate
Mass and charge balanced.
Compounds:
- (2S)-2-[5-amino-1-(5-phospho-beta-D-ribosyl)imidazole-4-carboxamido]succinate (MNXM1104647; chebi:58443), C13H15N4O12P, charge -4, SMILES NC1=C(C(=O)N[C@@H](CC(=O)[O-])C(=O)[O-])N=CN1[C@@H]1O[C@H](COP(=O)([O-])[O-])[C@@H](O)[C@H]1O
- H(+) (MNXM1; mnx:PROTON), H, charge 1, SMILES [H+]
- ADP (MNXM40333; chebi:456216), C10H12N5O10P2, charge -3, SMILES NC1=NC=NC2=C1N=CN2[C@@H]1O[C@H](COP(=O)([O-])OP(=O)([O-])[O-])[C@@H](O)[C@H]1O
- phosphate (MNXM9; chebi:43474), HO4P, charge -2, SMILES [H]OP(=O)([O-])[O-]
- L-aspartate (MNXM1364497; chebi:29991), C4H6NO4, charge -1, SMILES [NH3+][C@@H](CC(=O)[O-])C(=O)[O-]
- ATP (MNXM3; chebi:30616), C10H12N5O13P3, charge -4, SMILES NC1=NC=NC2=C1N=CN2[C@@H]1O[C@H](COP(=O)([O-])OP(=O)([O-])OP(=O)([O-])[O-])[C@@H](O)[C@H]1O
- 5-amino-1-(5-phospho-D-ribosyl)imidazole-4-carboxylate (MNXM737371; chebi:77657), C9H12N3O9P, charge -2, SMILES NC1=C(C(=O)[O-])[NH+]=CN1[C@@H]1O[C@H](COP(=O)([O-])[O-])[C@@H](O)[C@H]1O

The same reaction in each source database:
- BiGG: (S)-2-[5-Amino-1-(5-phospho-D-ribosyl)imidazole-4-carboxamido]succinate + ADP C10H12N5O10P2 + H+ + Phosphate = 5-amino-1-(5-phospho-D-ribosyl)imidazole-4-carboxylate + L-Aspartate + ATP C10H12N5O13P3
- KEGG: ATP + 1-(5-Phospho-D-ribosyl)-5-amino-4-imidazolecarboxylate + L-Aspartate <=> ADP + Orthophosphate + 1-(5'-Phosphoribosyl)-5-amino-4-(N-succinocarboxamide)-imidazole
- MetaCyc: ATP + 5-amino-1-(5-phospho-D-ribosyl)imidazole-4-carboxylate + L-aspartate => H+ + ADP + phosphate + 5'-phosphoribosyl-4-(N-succinocarboxamide)-5-aminoimidazole
- Rhea: 5-amino-1-(5-phospho-D-ribosyl)imidazole-4-carboxylate + L-aspartate + ATP = (2S)-2-[5-amino-1-(5-phospho-beta-D-ribosyl)imidazole-4-carboxamido]succinate + ADP + phosphate + 2 H(+)
- ModelSEED: ATP + L-Aspartate + 5'-Phosphoribosyl-4-carboxy-5-aminoimidazole = ADP + Phosphate + 2 H+ + SAICAR
- VMH: ATP + L-aspartate + 5-amino-1-(5-phospho-D-ribosyl)imidazole-4-carboxylate => h + ADP + hydrogenphosphate + (S)-2-[5-Amino-1-(5-phospho-D-ribosyl)imidazole-4-carboxamido]succinate
- VMH: ATP + 5-amino-1-(5-phospho-D-ribosyl)imidazole-4-carboxylate + L-aspartate => h + ADP + hydrogenphosphate + (S)-2-[5-Amino-1-(5-phospho-D-ribosyl)imidazole-4-carboxamido]succinate

Names: Phosphoribosylaminoimidazolesuccinocarboxamide synthase, chloroplast; Phosphoribosylaminoimidazolesuccinocarboxamide synthase; 1-(5-phosphoribosyl)-5-amino-4-carboxyimidazole:L-aspartate ligase (ADP-forming); 1-(5-Phosphoribosyl)-5-amino-4-carboxyimidazole:L-aspartate ligase (ADP-forming); 1-(5-Phosphoribosyl)-5-amino-4-carboxyimidazole:L-aspartate ligase; 4-(N-succinocarboxamide)-5-aminoimidazole synthetase; 4-[(N-succinylamino)carbonyl]-5-aminoimidazole ribonucleotide synthetase; 5-amino-1-(5-phospho-D-ribosyl)imidazole-4-carboxylate:L-aspartate ligase (ADP-forming); 5-aminoimidazole-4-N-succinocarboxamide ribonucleotide synthetase; Phosphoribosylaminoimidazole-succinocarboxamide synthase; Phosphoribosylaminoimidazole-succinocarboxamide synthetase; PurC; R04591; SAICAR synthetase; SAICARs; phosphoribosylaminoimidazole-succinocarboxamide synthase; phosphoribosylaminoimidazole-succinocarboxamide synthetase; phosphoribosylaminoimidazolesuccinocarboxamide synthase; phosphoribosylaminoimidazolesuccinocarboxamide synthetase; phosphoribosylaminoimidazolesuccinocarboxamidesynthase; SAICARSYN-RXN.d; rxn1527_p; SAICARSYN-RXN.c
EC numbers: 6.3.2.6 (phosphoribosylaminoimidazolesuccinocarboxamide synthase)
Source identifiers: BiGG PRAISh, BiGG PRASCSi, KEGG R04591, MetaCyc SAICARSYN-RXN, Rhea 22628, ModelSEED rxn03147, ModelSEED rxn28980, ModelSEED rxn35571, ModelSEED rxn37546, VMH PRASCS, VMH PRASCSi
MetaNetX MNXR192576
